Pathway figure: Effect of vitamin D, magnesium and zinc supplements on interferon signaling pathways and their relationship to control SARS-CoV-2 infection
Paper: The effect of vitamin D, magnesium and zinc supplements on interferon signaling pathways and their relationship to control SARS-CoV-2 infection. Mohsen Nabi-Afjadi, et al. Clin Mol Allergy. 2021;19:21. PMC8573303, F3
Automatic matches of the figure's words to Homo sapiens gene names (unchecked): CD40, CD80, CD86, CYP27B1, CCL22
Automatic matches of the figure's words to Mus musculus gene names (unchecked): Cd40, Cd80, Cd86, Cyp27b1, Ccl22

Caption: Primary mechanisms by which VitD regulates the function of dendritic cells and T lymphocytes. In DCs, VitD binds to the VitD-R, which is complexed with RXR in the nucleus. VDR/RXR complex decreases expression of MHC-II, CD40, CD80, and CD86 and enhances the expression of CCL22, IL-10, and IL-T3, which results in the induction of T-cells. The VitD stimulates TCR, which induces VDR expression via the alternative p38 MAPK pathway. Then, VitD binding to VDR leads to inhibition of proinflammatory cytokine expression, including IFN-γ, IL-17, and IL-21, and the development of T-reg cells. DC dendritic cell, MHC major histocompatibility complex, CCL22 chemokine (C–C motif) ligand 22, MAPK mitogen-activated protein kinase, T-reg cell T regulatory cell
